# 2.4.2
Organism: Homo sapiens
Source: Almen2009, classes

Members (4):
1. ART1, ART3, PARP16, ST3GAL2